Reaction: 14,15-DiHETE (MNXM33360) [side 1] = 14,15-DiHETE (MNXM33360) [side 2]
Mass and charge balanced. Transport between compartments.
Compounds:
- 14,15-DiHETE (MNXM33360; chebi:88459), C20H32O4, charge 0, SMILES CC/C=C\CC(O)C(O)C/C=C\C/C=C\C/C=C\CCCC(=O)O

The same reaction in each source database:
- BiGG: 14,15-DiHETE [cytosol] = 14,15-DiHETE [extracellular]
- BiGG: 14,15-DiHETE [model boundary] = 14,15-DiHETE [extracellular]
- VMH: 14,15-DiHETE [extracellular] => 14,15-DiHETE [cytosol]

Names: Transport of 14, 15-DIHETE, Diffusion; Exchange of 14, 15-DIHETE

Source identifiers: BiGG CE7172UPKt, BiGG EX_CE7172_e, VMH CE7172UPKt
MetaNetX MNXR155192
